PUT transport in Acinetobacter baumannii ATCC 19606 = CIP 70.34 = JCM 6841
Subsystem of Curated model of A. baumannii ATCC 19606 (BioModels MODEL2406250008), a genome-scale metabolic model of Acinetobacter baumannii ATCC 19606 = CIP 70.34 = JCM 6841. It holds 1 reaction.

1. Putrescine ABC transporter
   External Putrescine [extracellular] + ATP [cytoplasm] → Putrescine [cytoplasm] + ADP [cytoplasm] + Orthophosphate [cytoplasm]